Olfr363-ps (MGI:MGI:3030197)
GO-CAM causal activity model. Organism: Mus musculus.

Annotated activities:
- Olfr363-ps acts causally upstream of or within G protein-coupled receptor signaling pathway [PMID 14611657]
- Olfr363-ps acts causally upstream of or within sensory perception of smell [PMID 14611657]
- Olfr363-ps has olfactory receptor activity [PMID 14611657]
Other statements:
- Olfr363-ps (located in membrane) [PMID 14611657]